Organism: Bos taurus
Type: enzyme
General function: Involved in protein binding

Associated metabolites
Zinc

Protein: UBR7 protein (gene UBR7, UniProt A3KMX6, BMDBP02413)